Pathway: chitin degradation
Organism: Yersinia pseudotuberculosis serotype O:1b (strain IP 31758)

Class: Glycan degradation

Member: Chitooligosaccharide deacetylase, gene chbG (YpsIP31758_1095), UniProt A7FFP8, EC 3.5.1.105
  N,N'-diacetylchitobiose + H2O = N-acetyl-beta-D-glucosaminyl-(1->4)-D-glucosamine + acetate [RHEA:27469]
  diacetylchitobiose-6'-phosphate + H2O = N'-monoacetylchitobiose-6'-phosphate + acetate [RHEA:35083]
  Cofactors: Mg(2+)
  Location: Cytoplasm
  Function: Involved in the degradation of chitin. ChbG is essential for growth on the acetylated chitooligosaccharides chitobiose and chitotriose but is dispensable for growth on cellobiose and chitosan dimer, the deacetylated form of chitobiose. Deacetylation of chitobiose-6-P and chitotriose-6-P is necessary for both the activation of the chb promoter by the regulatory protein ChbR and the hydrolysis of phosphorylated beta-glucosides by the phospho-beta-glucosidase ChbF. Catalyzes the removal of only one acetyl group from chitobiose-6-P to yield monoacetylchitobiose-6-P, the inducer of ChbR and the substrate of ChbF.
  Evidence for the pathway: by sequence model
